Air Pollutants (part 34 of 72)
Homo sapiens, Comparative Toxicogenomics Database, MeSH D000393

- [Smoke results in increased abundance of Air Pollutants] which results in increased expression of LRWD1 mRNA (PMID 38245732)
- [Air Pollutants results in increased abundance of [Acrolein co-treated with methacrylaldehyde co-treated with alpha-pinene co-treated with Ozone]] which results in increased oxidation of LSG1 mRNA (PMID 32699268)
- [Air Pollutants results in increased abundance of [Acrolein co-treated with methacrylaldehyde co-treated with alpha-pinene co-treated with Ozone]] which results in increased oxidation of LSM1 mRNA (PMID 32699268)
- [Air Pollutants results in increased abundance of Particulate Matter] which results in decreased expression of LSM1 mRNA (PMID 37586242)
- [Air Pollutants results in increased abundance of [Acrolein co-treated with methacrylaldehyde co-treated with alpha-pinene co-treated with Ozone]] which results in increased oxidation of LSM12 mRNA (PMID 32699268)
- [Smoke results in increased abundance of Air Pollutants] which results in decreased expression of LSM12 mRNA (PMID 38245732)
- [Air Pollutants results in increased abundance of Particulate Matter] which results in decreased expression of LSM3 mRNA (PMID 38156290)
- [[Coal results in increased abundance of Smoke] which results in increased abundance of Air Pollutants] which results in decreased expression of LSM3 mRNA (PMID 26468118)
- [Air Pollutants results in increased abundance of Particulate Matter] which results in decreased expression of LSM5 mRNA (PMID 37586242)
- [Air Pollutants results in increased abundance of Ozone] which affects the expression of LSM6 mRNA (PMID 35430440)
- [Air Pollutants results in increased abundance of Ozone] which affects the expression of LSM8 mRNA (PMID 35430440)
- [Air Pollutants results in increased abundance of Ozone] which affects the expression of LSP1 mRNA (PMID 35430440)
- [Air Pollutants results in increased abundance of Particulate Matter analog] which results in decreased expression of LSP1 mRNA (PMID 38156290)
- [Air Pollutants results in increased abundance of Particulate Matter] which results in decreased expression of LSP1 mRNA (PMID 38156290)
- [Smoke results in increased abundance of Air Pollutants] which results in increased expression of LSP1 mRNA (PMID 38245732)
- [Air Pollutants results in increased abundance of Particulate Matter] which results in decreased expression of LSS mRNA (PMID 38156290)
- [Air Pollutants results in increased abundance of [Acrolein co-treated with methacrylaldehyde co-treated with alpha-pinene co-treated with Ozone]] which results in increased oxidation of LTA4H mRNA (PMID 32699268)
- [Air Pollutants results in increased abundance of Particulate Matter analog] which results in increased expression of LTB mRNA (PMID 38156290)
- [Smoke results in increased abundance of Air Pollutants] which results in decreased expression of LTB mRNA (PMID 38245732)
- [Air Pollutants results in increased abundance of Particulate Matter analog] which results in increased expression of LTB4R mRNA (PMID 38156290)
- [Air Pollutants results in increased abundance of Particulate Matter] which results in increased expression of LTB4R mRNA (PMID 38156290)
- [Air Pollutants results in increased abundance of Particulate Matter] which results in decreased expression of LTBP1 mRNA (PMID 38156290)
- [Air Pollutants results in increased abundance of Particulate Matter analog] which results in decreased expression of LTBP2 mRNA (PMID 38156290)
- [Air Pollutants results in increased abundance of Particulate Matter] which results in decreased expression of LTBP2 mRNA (PMID 38156290)
- [Air Pollutants results in increased abundance of Particulate Matter analog] which results in decreased expression of LTBP3 mRNA (PMID 38156290)
- [Air Pollutants results in increased abundance of Particulate Matter] which results in decreased expression of LTBP3 mRNA (PMID 38156290)
- [Air Pollutants results in increased abundance of Particulate Matter] which results in increased expression of LTBP4 mRNA (PMID 37586242)
- [Air Pollutants results in increased abundance of Particulate Matter] which results in increased expression of LTF mRNA (PMID 37586242)
- [Smoke results in increased abundance of Air Pollutants] which results in increased expression of LTF mRNA (PMID 38245732)
- [Air Pollutants results in increased abundance of [Acrolein co-treated with methacrylaldehyde co-treated with alpha-pinene co-treated with Ozone]] which results in increased oxidation of LUC7L mRNA (PMID 32699268)
- [Air Pollutants results in increased abundance of [Acrolein co-treated with methacrylaldehyde co-treated with alpha-pinene co-treated with Ozone]] which results in decreased expression of LUC7L3 mRNA (PMID 32699268)
- [Air Pollutants results in increased abundance of Particulate Matter analog] which results in increased expression of LUCAT1 mRNA (PMID 38156290)
- [Air Pollutants results in increased abundance of Particulate Matter] which results in increased expression of LUCAT1 mRNA (PMID 38156290)
- [Air Pollutants results in increased abundance of Particulate Matter] which results in decreased expression of LUM mRNA (PMID 37586242)
- [Air Pollutants results in increased abundance of Particulate Matter analog] which results in increased expression of LURAP1L mRNA (PMID 38156290)
- [Air Pollutants results in increased abundance of Particulate Matter] which results in increased expression of LURAP1L mRNA (PMID 38156290)
- [Air Pollutants results in increased abundance of Particulate Matter analog] which results in increased expression of LURAP1L-AS1 mRNA (PMID 38156290)
- [Air Pollutants results in increased abundance of Particulate Matter] which results in increased expression of LURAP1L-AS1 mRNA (PMID 38156290)
- [Smoke results in increased abundance of Air Pollutants] which results in decreased expression of LUZP1 mRNA (PMID 38245732)
- [Air Pollutants results in increased abundance of Particulate Matter analog] which results in decreased expression of LY6E mRNA (PMID 38156290)
- [Air Pollutants results in increased abundance of Particulate Matter] which results in decreased expression of LY6E mRNA (PMID 38156290)
- [Air Pollutants results in increased abundance of Particulate Matter] which affects the methylation of LY6G5C gene (PMID 35835166)
- [Smoke results in increased abundance of Air Pollutants] which results in increased expression of LY6G5C mRNA (PMID 38245732)
- [Air Pollutants results in increased abundance of Nitrogen Dioxide] which affects the methylation of LY6G6F gene (PMID 38723642)
- [Air Pollutants results in increased abundance of Particulate Matter] which affects the methylation of LY6G6F gene (PMID 38723642)
- [Smoke results in increased abundance of Air Pollutants] which results in increased expression of LY6H mRNA (PMID 38245732)
- [Air Pollutants results in increased abundance of Particulate Matter] which results in increased expression of LY6K mRNA (PMID 38156290)
- [Air Pollutants results in increased abundance of Particulate Matter] which results in decreased expression of LY96 mRNA (PMID 37586242)
- [Air Pollutants results in increased abundance of Particulate Matter analog] which results in increased expression of LYAR mRNA (PMID 38156290)
- [Air Pollutants results in increased abundance of Particulate Matter] which results in increased expression of LYAR mRNA (PMID 38156290)
- [Smoke results in increased abundance of Air Pollutants] which results in decreased expression of LYNX1 mRNA (PMID 38245732)
- [Smoke results in increased abundance of Air Pollutants] which results in decreased expression of LYNX1-SLURP2 mRNA (PMID 38245732)
- [Smoke results in increased abundance of Air Pollutants] which results in decreased expression of LYPD2 mRNA (PMID 38245732)
- [Air Pollutants results in increased abundance of Particulate Matter analog] which results in decreased expression of LYPD3 mRNA (PMID 38156290)
- [Air Pollutants results in increased abundance of Particulate Matter] which results in decreased expression of LYPD3 mRNA (PMID 38156290)
- [Smoke results in increased abundance of Air Pollutants] which results in increased expression of LYPD3 mRNA (PMID 38245732)
- [Air Pollutants results in increased abundance of [Acrolein co-treated with methacrylaldehyde co-treated with alpha-pinene co-treated with Ozone]] which results in decreased expression of LYPLA1 mRNA (PMID 32699268)
- [Air Pollutants results in increased abundance of Particulate Matter] which results in decreased expression of LYPLA1 mRNA (PMID 37586242)
- [Air Pollutants results in increased abundance of Particulate Matter] which results in decreased expression of LYPLAL1 mRNA (PMID 37586242)
- [Air Pollutants results in increased abundance of Particulate Matter] which results in decreased expression of LYRM1 mRNA (PMID 37586242)
- [Air Pollutants results in increased abundance of Particulate Matter] which results in decreased expression of LYRM7 mRNA (PMID 37586242)
- [Smoke results in increased abundance of Air Pollutants] which results in decreased expression of LYRM7 mRNA (PMID 38245732)
- [Air Pollutants results in increased abundance of Particulate Matter analog] which results in increased expression of LYRM9 mRNA (PMID 38156290)
- [Air Pollutants results in increased abundance of Particulate Matter] which results in decreased expression of LYSMD2 mRNA (PMID 37586242)
- [Air Pollutants results in increased abundance of Ozone] which affects the expression of LYSMD3 mRNA (PMID 35430440)
- [Air Pollutants results in increased abundance of Particulate Matter] which results in decreased expression of LYSMD3 mRNA (PMID 37586242)
- [Air Pollutants results in increased abundance of Particulate Matter] which results in decreased expression of LYSMD4 mRNA (PMID 37586242)
- [Air Pollutants results in increased abundance of Particulate Matter] which results in increased expression of LYST mRNA (PMID 38156290)
- [Air Pollutants results in increased abundance of Particulate Matter] which results in increased expression of LYVE1 mRNA (PMID 37586242)
- [Smoke results in increased abundance of Air Pollutants] which results in increased expression of LYZ mRNA (PMID 38245732)
- [Air Pollutants results in increased abundance of Particulate Matter] which results in decreased expression of LZIC mRNA (PMID 37586242)
- [Air Pollutants results in increased abundance of Nitrogen Dioxide] which affects the methylation of LZTFL1 gene (PMID 29935799)
- [Air Pollutants results in increased abundance of Ozone] which affects the expression of LZTFL1 mRNA (PMID 35430440)
- [Smoke results in increased abundance of Air Pollutants] which results in increased expression of LZTFL1 mRNA (PMID 38245732)
- [Air Pollutants results in increased abundance of Particulate Matter] which results in decreased expression of MAB21L4 mRNA (PMID 38156290)
- [Air Pollutants results in increased abundance of Particulate Matter] which results in increased expression of MAB21L4 mRNA (PMID 37586242)
- [Air Pollutants results in increased abundance of Particulate Matter] which results in decreased expression of MACC1 mRNA (PMID 38156290)
- [Air Pollutants results in increased abundance of [Acrolein co-treated with methacrylaldehyde co-treated with alpha-pinene co-treated with Ozone]] which results in decreased expression of and results in increased oxidation of MACF1 mRNA (PMID 32699268)
- [Air Pollutants results in increased abundance of Particulate Matter] which results in decreased expression of MACIR mRNA (PMID 37586242)
- [Air Pollutants results in increased abundance of Ozone] which affects the methylation of MACROD1 gene (PMID 35835166)
- [Air Pollutants results in increased abundance of [Acrolein co-treated with methacrylaldehyde co-treated with alpha-pinene co-treated with Ozone]] which results in increased oxidation of MAD1L1 mRNA (PMID 32699268)
- [Air Pollutants results in increased abundance of Ozone] which affects the expression of MAD1L1 mRNA (PMID 35430440)
- [Smoke results in increased abundance of Air Pollutants] which results in increased expression of MAD1L1 mRNA (PMID 38245732)
- [Air Pollutants results in increased abundance of Particulate Matter] which results in decreased expression of MAD2L1 mRNA (PMID 37586242)
- [Air Pollutants results in increased abundance of Ozone] which affects the expression of MAD2L2 mRNA (PMID 35430440)
- [Air Pollutants results in increased abundance of [Acrolein co-treated with methacrylaldehyde co-treated with alpha-pinene co-treated with Ozone]] which results in increased oxidation of MADD mRNA (PMID 32699268)
- [Air Pollutants results in increased abundance of Ozone] which affects the expression of MAEA mRNA (PMID 35430440)
- [Air Pollutants results in increased abundance of Particulate Matter] which results in decreased expression of MAEA mRNA (PMID 37586242)
- [Air Pollutants results in increased abundance of Particulate Matter] which results in decreased expression of MAF mRNA (PMID 26382838, 38156290)
- [Air Pollutants results in increased abundance of [Acrolein co-treated with methacrylaldehyde co-treated with alpha-pinene co-treated with Ozone]] which results in increased oxidation of MAF1 mRNA (PMID 32699268)
- [Air Pollutants results in increased abundance of Ozone] which affects the expression of MAF1 mRNA (PMID 35430440)
- [Air Pollutants results in increased abundance of Ozone] which affects the expression of MAFF mRNA (PMID 35430440)
- [Air Pollutants results in increased abundance of Particulate Matter analog] which results in increased expression of MAFF mRNA (PMID 38156290)
- [Air Pollutants results in increased abundance of Particulate Matter] which results in decreased expression of MAFF mRNA (PMID 37586242)
- [Air Pollutants results in increased abundance of Particulate Matter] which results in increased expression of MAFF mRNA (PMID 38156290)
- [Air Pollutants results in increased abundance of [Acrolein co-treated with methacrylaldehyde co-treated with alpha-pinene co-treated with Ozone]] which results in decreased expression of MAFG mRNA (PMID 32699268)
- [Air Pollutants results in increased abundance of Ozone] which affects the expression of MAFG mRNA (PMID 35430440)
- [Air Pollutants results in increased abundance of Particulate Matter analog] which results in increased expression of MAFG mRNA (PMID 38156290)
- [Air Pollutants results in increased abundance of Particulate Matter] which results in increased expression of MAFG mRNA (PMID 38156290)
- [Air Pollutants results in increased abundance of [Acrolein co-treated with methacrylaldehyde co-treated with alpha-pinene co-treated with Ozone]] which results in increased oxidation of MAFK mRNA (PMID 32699268)
- [Air Pollutants results in increased abundance of Ozone] which affects the expression of MAFK mRNA (PMID 35430440)
- [Air Pollutants results in increased abundance of Particulate Matter] which results in increased expression of MAFK mRNA (PMID 37586242)
- [Air Pollutants results in increased abundance of Particulate Matter] which results in decreased expression of MAGED1 mRNA (PMID 37586242, 38156290)
- [Smoke results in increased abundance of Air Pollutants] which results in increased expression of MAGED1 mRNA (PMID 38245732)
- [Smoke results in increased abundance of Air Pollutants] which results in increased expression of MAGED2 mRNA (PMID 38245732)
- [Air Pollutants results in increased abundance of Particulate Matter] which results in decreased expression of MAGEH1 mRNA (PMID 37586242)
- [Air Pollutants results in increased abundance of Particulate Matter] which results in decreased expression of MAGI1 mRNA (PMID 38156290)
- [Air Pollutants results in increased abundance of Particulate Matter] which results in increased expression of MAGI3 mRNA (PMID 37586242)
- [[Coal results in increased abundance of Smoke] which results in increased abundance of Air Pollutants] which results in increased expression of MAGIX mRNA (PMID 26468118)
- [Air Pollutants results in increased abundance of Particulate Matter] which results in decreased expression of MAGT1 mRNA (PMID 37586242)
- [Air Pollutants results in increased abundance of [Acrolein co-treated with methacrylaldehyde co-treated with alpha-pinene co-treated with Ozone]] which results in increased oxidation of MAIP1 mRNA (PMID 32699268)
- [Air Pollutants results in increased abundance of Particulate Matter] which results in decreased expression of MAIP1 mRNA (PMID 37586242)
- [Smoke results in increased abundance of Air Pollutants] which results in increased expression of MAK mRNA (PMID 38245732)
- [Air Pollutants results in increased abundance of Particulate Matter] which results in decreased expression of MAK16 mRNA (PMID 37586242)
- [Air Pollutants results in increased abundance of Particulate Matter] which results in increased expression of MALAT1 mRNA (PMID 37586242)
- [Smoke results in increased abundance of Air Pollutants] which results in increased expression of MALL mRNA (PMID 38245732)
- [Air Pollutants results in increased abundance of Particulate Matter] which results in decreased expression of MALSU1 mRNA (PMID 37586242)
- [Air Pollutants results in increased abundance of [Acrolein co-treated with methacrylaldehyde co-treated with alpha-pinene co-treated with Ozone]] which results in increased oxidation of MALT1 mRNA (PMID 32699268)
- [Air Pollutants results in increased abundance of Particulate Matter] which results in decreased expression of MAMDC2 mRNA (PMID 32487172, 37586242, 38156290)
- [Air Pollutants results in increased abundance of Ozone] which affects the expression of MAMDC4 mRNA (PMID 35430440)
- [Air Pollutants results in increased abundance of Particulate Matter] which results in decreased expression of MAML1 mRNA (PMID 37586242)
- [Air Pollutants results in increased abundance of Particulate Matter analog] which results in decreased expression of MAMLD1 mRNA (PMID 38156290)
- [Air Pollutants results in increased abundance of Particulate Matter] which results in decreased expression of MAMLD1 mRNA (PMID 37586242, 38156290)
- [Air Pollutants results in increased abundance of Ozone] which affects the expression of MAMSTR mRNA (PMID 35430440)
- [Air Pollutants results in increased abundance of Particulate Matter] which results in decreased expression of MAN1A1 mRNA (PMID 37586242)
- [Air Pollutants results in increased abundance of [Acrolein co-treated with methacrylaldehyde co-treated with alpha-pinene co-treated with Ozone]] which results in increased oxidation of MAN1A2 mRNA (PMID 32699268)
- [Air Pollutants results in increased abundance of Particulate Matter] which results in decreased expression of MAN2A1 mRNA (PMID 37586242)
- [[Coal results in increased abundance of Smoke] which results in increased abundance of Air Pollutants] which results in decreased expression of MAN2A1 mRNA (PMID 26468118)
- [Air Pollutants results in increased abundance of Ozone] which affects the expression of MAN2A2 mRNA (PMID 35430440)
- [Air Pollutants results in increased abundance of Particulate Matter] which results in increased expression of MAN2A2 mRNA (PMID 38156290)
- [Air Pollutants results in increased abundance of Particulate Matter] which results in increased expression of MAN2B2 mRNA (PMID 37586242)
- [Air Pollutants results in increased abundance of [Acrolein co-treated with methacrylaldehyde co-treated with alpha-pinene co-treated with Ozone]] which results in increased oxidation of MAN2C1 mRNA (PMID 32699268)
- [[Vehicle Emissions results in increased abundance of Air Pollutants] which results in increased abundance of Particulate Matter] which results in increased expression of MANEAL mRNA (PMID 29980036)
- [Air Pollutants results in increased abundance of Particulate Matter] which results in decreased expression of MANSC1 mRNA (PMID 37586242)
- [Air Pollutants results in increased abundance of Particulate Matter analog] which results in decreased expression of MAOA mRNA (PMID 38156290)
- [Air Pollutants results in increased abundance of Particulate Matter] which results in decreased expression of MAOA mRNA (PMID 38156290)
- [Air Pollutants results in increased abundance of Particulate Matter] which results in decreased expression of MAP1A mRNA (PMID 38156290)
- [Smoke results in increased abundance of Air Pollutants] which results in increased expression of MAP1A mRNA (PMID 38245732)
- [Air Pollutants results in increased abundance of Particulate Matter analog] which results in increased expression of MAP1B mRNA (PMID 38156290)
- [Air Pollutants results in increased abundance of Particulate Matter] which results in increased expression of MAP1B mRNA (PMID 38156290)
- [Air Pollutants results in increased abundance of Ozone] which affects the expression of MAP1LC3A mRNA (PMID 35430440)
- [Air Pollutants results in increased abundance of Particulate Matter analog] which results in increased expression of MAP1LC3B mRNA (PMID 38156290)
- [Air Pollutants results in increased abundance of Particulate Matter] which results in decreased expression of MAP1LC3B mRNA (PMID 37586242)
- [Air Pollutants results in increased abundance of Particulate Matter] which results in increased expression of MAP1LC3B mRNA (PMID 38156290)
- [Air Pollutants results in increased abundance of Particulate Matter] which results in increased expression of MAP1LC3B2 mRNA (PMID 38156290)
- [Air Pollutants results in increased abundance of Ozone] which affects the expression of MAP1S mRNA (PMID 35430440)
- [Air Pollutants results in increased abundance of [Acrolein co-treated with methacrylaldehyde co-treated with alpha-pinene co-treated with Ozone]] which results in increased oxidation of MAP2K1 mRNA (PMID 32699268)
- [Air Pollutants results in increased abundance of Ozone] which affects the expression of MAP2K1 mRNA (PMID 35430440)
- [Air Pollutants results in increased abundance of Particulate Matter] which results in decreased expression of MAP2K1 mRNA (PMID 37586242)
- [Air Pollutants results in increased abundance of Ozone] which affects the expression of MAP2K2 mRNA (PMID 35430440)
- [Smoke results in increased abundance of Air Pollutants] which results in increased expression of MAP2K4 mRNA (PMID 38245732)
- [Air Pollutants results in increased abundance of Particulate Matter analog] which results in decreased expression of MAP2K6 mRNA (PMID 38156290)
- [Air Pollutants results in increased abundance of Particulate Matter] which results in decreased expression of MAP2K6 mRNA (PMID 38156290)
- [Air Pollutants results in increased abundance of Particulate Matter] which results in increased expression of MAP2K7 mRNA (PMID 37586242)
- [Air Pollutants results in increased abundance of Particulate Matter] which results in increased expression of MAP3K10 mRNA (PMID 37586242, 38156290)
- [Air Pollutants results in increased abundance of [Acrolein co-treated with methacrylaldehyde co-treated with alpha-pinene co-treated with Ozone]] which results in decreased expression of and results in increased oxidation of MAP3K11 mRNA (PMID 32699268)
- [Air Pollutants results in increased abundance of Ozone] which affects the expression of MAP3K11 mRNA (PMID 35430440)
- [Air Pollutants results in increased abundance of Particulate Matter] which results in decreased expression of MAP3K12 mRNA (PMID 38156290)
- [Smoke results in increased abundance of Air Pollutants] which results in increased expression of MAP3K19 mRNA (PMID 38245732)
- [Air Pollutants results in increased abundance of [Acrolein co-treated with methacrylaldehyde co-treated with alpha-pinene co-treated with Ozone]] which results in increased expression of MAP3K20 mRNA (PMID 32699268)
- [Air Pollutants results in increased abundance of Particulate Matter] which results in decreased expression of MAP3K20 mRNA (PMID 37586242)
- [Smoke results in increased abundance of Air Pollutants] which results in decreased expression of MAP3K20 mRNA (PMID 38245732)
- [Air Pollutants results in increased abundance of Particulate Matter] which results in decreased expression of MAP3K2-DT mRNA (PMID 38156290)
- [Air Pollutants results in increased abundance of Particulate Matter] which results in decreased expression of MAP3K4 mRNA (PMID 37586242)
- [Air Pollutants results in increased abundance of Ozone] which affects the expression of MAP3K5 mRNA (PMID 35430440)
- [Air Pollutants results in increased abundance of Particulate Matter] which results in decreased expression of MAP3K5 mRNA (PMID 37586242)
- [Air Pollutants results in increased abundance of Particulate Matter analog] which results in decreased expression of MAP3K6 mRNA (PMID 38156290)
- [MIR149 mRNA affects the susceptibility to [Air Pollutants results in increased abundance of Particulate Matter]] which results in decreased expression of MAP3K7 mRNA (PMID 34331613)
- [MIR149 mRNA affects the susceptibility to [Air Pollutants results in increased abundance of Particulate Matter]] which results in decreased expression of MAP3K7 protein (PMID 34331613)
- [TAB2 mRNA affects the susceptibility to [Air Pollutants results in increased abundance of Particulate Matter]] which results in increased expression of MAP3K7 mRNA (PMID 34331613)
- [TAB2 mRNA affects the susceptibility to [Air Pollutants results in increased abundance of Particulate Matter]] which results in increased expression of MAP3K7 protein (PMID 34331613)
- [Air Pollutants results in increased abundance of [Acrolein co-treated with methacrylaldehyde co-treated with alpha-pinene co-treated with Ozone]] which results in decreased expression of MAP3K7CL mRNA (PMID 32699268)
- [Air Pollutants results in increased abundance of Particulate Matter] which results in decreased expression of MAP3K7CL mRNA (PMID 37586242)
- [Air Pollutants results in increased abundance of Particulate Matter] which results in decreased expression of MAP3K8 mRNA (PMID 38156290)
- [Air Pollutants results in increased abundance of Ozone] which affects the expression of MAP4K2 mRNA (PMID 35430440)
- [Air Pollutants results in increased abundance of Particulate Matter] which results in increased expression of MAP4K2 mRNA (PMID 37586242)
- [Air Pollutants results in increased abundance of Particulate Matter] which results in decreased expression of MAP4K3 mRNA (PMID 37586242)
- [Air Pollutants results in increased abundance of [Acrolein co-treated with methacrylaldehyde co-treated with alpha-pinene co-treated with Ozone]] which results in increased expression of MAP4K4 mRNA (PMID 32699268)
- [Air Pollutants results in increased abundance of Ozone] which affects the expression of MAP4K4 mRNA (PMID 35430440)
- [Smoke results in increased abundance of Air Pollutants] which results in increased expression of MAP6 mRNA (PMID 38245732)
- [Air Pollutants results in increased abundance of [Acrolein co-treated with methacrylaldehyde co-treated with alpha-pinene co-treated with Ozone]] which results in increased oxidation of MAP7 mRNA (PMID 32699268)
- [Air Pollutants results in increased abundance of Ozone] which affects the expression of MAP7D1 mRNA (PMID 35430440)
- [Air Pollutants results in increased abundance of Particulate Matter] which results in decreased expression of MAP9 mRNA (PMID 37586242)
- [Air Pollutants results in increased abundance of Particulate Matter] which results in increased phosphorylation of MAPK1 protein (PMID 35795853)
- salvianolic acid B inhibits the reaction [[Air Pollutants results in increased abundance of Particulate Matter] which results in increased phosphorylation of MAPK1 protein] (PMID 35795853)
- ST2825 inhibits the reaction [[Air Pollutants results in increased abundance of Particulate Matter] which results in increased phosphorylation of MAPK1 protein] (PMID 35795853)
- [Air Pollutants results in increased abundance of Particulate Matter] which results in decreased expression of MAPK10 mRNA (PMID 38156290)
- [Air Pollutants results in increased abundance of [Acrolein co-treated with methacrylaldehyde co-treated with alpha-pinene co-treated with Ozone]] which results in decreased expression of MAPK11 mRNA (PMID 32699268)
- [Air Pollutants results in increased abundance of Particulate Matter analog] which results in decreased expression of MAPK11 mRNA (PMID 38156290)
- [Air Pollutants results in increased abundance of Particulate Matter] which results in decreased expression of MAPK11 mRNA (PMID 38156290)
- [Air Pollutants results in increased abundance of Ozone] which affects the expression of MAPK12 mRNA (PMID 35430440)
- [Air Pollutants results in increased abundance of Ozone] which affects the expression of MAPK13 mRNA (PMID 35430440)
- [Smoke results in increased abundance of Air Pollutants] which results in increased expression of MAPK15 mRNA (PMID 38245732)
- [Air Pollutants results in increased abundance of Particulate Matter] which results in increased phosphorylation of MAPK3 protein (PMID 35795853)
- salvianolic acid B inhibits the reaction [[Air Pollutants results in increased abundance of Particulate Matter] which results in increased phosphorylation of MAPK3 protein] (PMID 35795853)
- ST2825 inhibits the reaction [[Air Pollutants results in increased abundance of Particulate Matter] which results in increased phosphorylation of MAPK3 protein] (PMID 35795853)
- [Air Pollutants results in increased abundance of Particulate Matter] which affects the methylation of and affects the expression of MAPK6 mRNA (PMID 33212358)
- [Air Pollutants results in increased abundance of Particulate Matter] which results in increased expression of MAPK6 mRNA (PMID 38156290)
- [Air Pollutants results in increased abundance of Benzo(a)pyrene] which results in decreased phosphorylation of MAPK8 protein (PMID 36982514)
- [MIR149 mRNA affects the susceptibility to [Air Pollutants results in increased abundance of Particulate Matter]] which results in decreased expression of MAPK8 mRNA (PMID 34331613)
